MNXR104008: Retinoyl CoA formation

Reaction: Retncoa c + diphosphate + AMP = all-trans-retinoate + ATP + CoA
Mass and charge balanced.
Compounds:
- Retncoa c (MNXM1104202; biggM:retncoa), C41H58N7O17P3S, charge -4, SMILES CC1=C(/C=C/C(C)=C/C=C/C(C)=C/C(=O)SCCNC(=O)CCNC(=O)C(O)C(C)(C)COP(=O)([O-])OP(=O)([O-])OC[C@H]2O[C@@H](N3C=NC4=C(N)N=CN=C43)[C@H](O)[C@@H]2OP(=O)([O-])[O-])C(C)(C)CCC1
- diphosphate (MNXM11; chebi:33019), HO7P2, charge -3, SMILES [H]OP(=O)([O-])OP(=O)([O-])[O-]
- AMP (MNXM728294; chebi:456215), C10H12N5O7P, charge -2, SMILES NC1=NC=NC2=C1N=CN2[C@@H]1O[C@H](COP(=O)([O-])[O-])[C@@H](O)[C@H]1O
- all-trans-retinoate (MNXM1364381; chebi:35291), C20H27O2, charge -1, SMILES CC1=C(/C=C/C(C)=C/C=C/C(C)=C/C(=O)[O-])C(C)(C)CCC1
- ATP (MNXM3; chebi:30616), C10H12N5O13P3, charge -4, SMILES NC1=NC=NC2=C1N=CN2[C@@H]1O[C@H](COP(=O)([O-])OP(=O)([O-])OP(=O)([O-])[O-])[C@@H](O)[C@H]1O
- CoA (MNXM727276; chebi:57287), C21H32N7O16P3S, charge -4, SMILES CC(C)(COP(=O)([O-])OP(=O)([O-])OC[C@H]1O[C@@H](N2C=NC3=C2N=CN=C3N)[C@H](O)[C@@H]1OP(=O)([O-])[O-])[C@@H](O)C(=O)NCCC(=O)NCCS

The same reaction in each source database:
- BiGG RETNCOA (Retinoyl CoA formation): AMP C10H12N5O7P + Diphosphate + Retncoa c = ATP C10H12N5O13P3 + Coenzyme A + Retinoate
- VMH RETNCOA: ATP + Coenzyme A + all-trans-retinoate => AMP + Diphosphate + retinoyl CoA
